Relations of Homo sapiens ZNF541 in Comparative Toxicogenomics Database, through Pathway Commons
Gene-to-gene relations here were derived automatically, often by joining two papers through a shared chemical. They need not mean that one gene acts on the other.

ZNF541 has its state changed by CXCL8 [PMID 25435355, 28238931]; HSPA1A [PMID 25435355, 31730894].
ZNF541 is affected by Resveratrol [PMID 23557933]; aflatoxin B1 [PMID 22100608]; arsenite(3-) [PMID 23974009]; atrazine [PMID 22378314]; benzo[a]pyrene [PMID 25435355, 27901495, 32234424]; bisphenol A [PMID 31601247]; bleomycin A5 [PMID 21040473]; cadmium atom [PMID 35301059]; perfluorononanoic acid [PMID 25812627]; perfluorooctanoic acid [PMID 25812627]; phenobarbital [PMID 19084549]; temozolomide [PMID 31758290]; triclosan [PMID 30510588]; valproic acid [PMID 29154799].